Curated lipid reactions of one Rattus norvegicus enzyme (SwissLipids):

- Ganglioside GT1c (d18:1) + CMP-N-acetyl-beta-neuraminate => H+ + Ganglioside GQ1c (d18:1) + CMP(2-) [RHEA:47589]

Name of this entry: St3gal4 (CMP-N-acetylneuraminate-beta-galactosamide-alpha-2,3-sialyltransferase 4, P61131), Rattus norvegicus.